Ufmylation of CYB5R3 promotes reticulophagy and CYB5R3 degradation (Human).
GO-CAM causal activity model. Organism: Homo sapiens.

Activities:
1. ubiquitin-like ligase-substrate adaptor activity, enabled by CDK5RAP3 [direct assay: PMID 36543799]
   input: CYB5R3 [PMID 36543799]
   occurs in: endoplasmic reticulum membrane [PMID 36543799]
   part of: protein ufmylation (part of positive regulation of reticulophagy) [PMID 36543799]
   provides input for step 2 (UFL1 UFM1 ligase activity) [direct assay: PMID 38383785, PMID 38383789]

2. UFM1 ligase activity, enabled by UFL1 [direct assay: PMID 36543799]
   input: CYB5R3 [PMID 36543799]
   occurs in: endoplasmic reticulum membrane [PMID 36543799]
   part of: protein ufmylation (part of positive regulation of reticulophagy (part of positive regulation of protein catabolic process)) [PMID 36543799]
   provides input for step 3 (DDRGK1 UFM1-modified protein reader activity) [direct assay: PMID 38383785, PMID 38383789]

3. UFM1-modified protein reader activity, enabled by DDRGK1 [direct assay: PMID 36543799]
   input: CYB5R3 [PMID 36543799]
   occurs in: endoplasmic reticulum membrane [PMID 36543799]
   part of: positive regulation of reticulophagy (part of positive regulation of protein catabolic process (part of positive regulation of protein catabolic process)) [PMID 36543799]
   directly negatively regulates (-) step 5 (CYB5R3 cytochrome-b5 reductase activity, acting on NAD(P)H) [direct assay: PMID 36543799]

4. deUFMylase activity, enabled by UFSP2 [direct assay: PMID 36543799]
   input: CYB5R3 [PMID 36543799]
   part of: negative regulation of protein catabolic process [PMID 36543799]
   directly positively regulates (+) step 5 (CYB5R3 cytochrome-b5 reductase activity, acting on NAD(P)H) [direct assay: PMID 36543799]

5. cytochrome-b5 reductase activity, acting on NAD(P)H, enabled by CYB5R3 [direct assay: PMID 36543799]
   occurs in: endoplasmic reticulum membrane [PMID 36543799]
   part of: blood circulation [PMID 1400360]

Gene products: CDK5RAP3, CYB5R3, DDRGK1, UFL1, UFSP2